MNXR158549: HMR 2644

Reaction: (R)-carnitine [side 1] + O-heptadecanoylcarnitine [side 2] = (R)-carnitine [side 2] + O-heptadecanoylcarnitine [side 1]
Mass and charge balanced. Transport between compartments.

The same reaction in each source database:
- BiGG HMR_2644 (HMR 2644): L-Carnitine [mitochondrion] + Heptadecanoyl carnitine [cytosol] = L-Carnitine [cytosol] + Heptadecanoyl carnitine [mitochondrion]
